Organism: Homo sapiens

Regulation collected from pathway and interaction resources:
1. AR (Androgen receptor) regulates transcription of [this gene product] [HTRIdb; PMID 20610535]

Intercellular roles and location: intracellular

Target: BORCS7
Identifier: Q96B45
Protein name: BLOC-1-related complex subunit 7